Reaction: UDP-3-O-[(3R)-3-hydroxytetradecanoyl]-N-acetyl-alpha-D-glucosamine [side 1] = UDP-3-O-[(3R)-3-hydroxytetradecanoyl]-N-acetyl-alpha-D-glucosamine [side 2]
Mass and charge balanced. Transport between compartments.
Compounds:
- UDP-3-O-[(3R)-3-hydroxytetradecanoyl]-N-acetyl-alpha-D-glucosamine (MNXM1107761; chebi:61494), C31H51N3O19P2, charge -2, SMILES CCCCCCCCCCC[C@@H](O)CC(=O)O[C@H]1[C@H](O)[C@@H](CO)O[C@H](OP(=O)([O-])OP(=O)([O-])OC[C@H]2O[C@@H](N3C=CC(=O)NC3=O)[C@H](O)[C@@H]2O)[C@@H]1NC(C)=O

The same reaction in each source database:
- ModelSEED: UDP-3-O-(beta-hydroxymyristoyl)-N-acetylglucosamine [outside] = UDP-3-O-(beta-hydroxymyristoyl)-N-acetylglucosamine [inside]
- ModelSEED: UDP-3-O-(beta-hydroxymyristoyl)-N-acetylglucosamine [inside] = UDP-3-O-(beta-hydroxymyristoyl)-N-acetylglucosamine [outside]

Names: TRANS-RXNBWI-115630.ce.maizeexp.UDP-OHMYR-ACETYLGLUCOSAMINE_UDP-OHMYR-ACETYLGLUCOSAMINE; TRANS-RXNBWI-115630.cg.maizeexp.UDP-OHMYR-ACETYLGLUCOSAMINE_UDP-OHMYR-ACETYLGLUCOSAMINE

Source identifiers: ModelSEED rxn29914, ModelSEED rxn38783
MetaNetX MNXR179092
